thioredoxin pathway (PW002082)

Organism: Escherichia coli K-12 MG1655
Source: ECMDB

Proteins:
Thioredoxin reductase (trxB, b0888, P0A9P4)

Metabolites:
Hydrogen ion; NADP; NADPH